H3K36-unmet (Histone H3 lysine 36 unmethylated)
Signalling relations curated in SPIKE. Organism: Homo sapiens.

- Member of: H3 (complex)
- Upstream: H3K36-met activates (+) H3K36-unmet. Unreal regulation im the aim for map creation
- Upstream: NSD1 activates (+) the regulation of H3K36-met by H3K36-unmet by methylation, acting on H3K36-unmet [Shi 2007, PMID 17909537]
- Upstream: SETD2 activates (+) the regulation of H3K36-met by H3K36-unmet by methylation, acting on H3K36-unmet [Shi 2007, PMID 17909537]
- Upstream: SMYD2 activates (+) the regulation of H3K36-met by H3K36-unmet by methylation, acting on H3K36-unmet [Shi 2007, PMID 17909537]
- Upstream: SETMAR activates (+) the regulation of H3K36-met by H3K36-unmet by methylation, acting on H3K36-unmet [Wu 2010, PMID 20084102]
- Downstream: H3K36-unmet activates (+) H3K36-met. Unreal regulation im the aim for map creation